Drug: Mefenorex (DCF)
KEGG drug D07891

## Properties
Formula: C12H18ClN
Exact mass: 211.1128
Mol weight: 211.73

## Efficacy
Appetite suppressant

## Interactions
Drug interaction

## Class
Gastrointestinal agent
DG01705  Anoretic
DG01704  Phenethylamine anorexic

## Classification
Anatomical Therapeutic Chemical (ATC) classification > A ALIMENTARY TRACT AND METABOLISM > A08 ANTIOBESITY PREPARATIONS, EXCL. DIET PRODUCTS > A08A ANTIOBESITY PREPARATIONS, EXCL. DIET PRODUCTS > A08AA Centrally acting antiobesity products > A08AA09 Mefenorex
Drug groups > Gastrointestinal agent > DG01705  Anoretic > DG01704  Phenethylamine anorexic > DG00107  Mefenorex
Narcotics and psychotropics in Japan [br08308.html] > Psychotropics by Cabinet order Article 3 (78 substances)

## Comment
ATC code: A08AA09
Chemical structure group: DG00107

## Cross-references
CAS: 17243-57-1
PubChem: 96024587
LigandBox: D07891
NIKKAJI: J9.089A
